Ccdc146, Cdcc38, Cdcc42 mouse PMID:38038747
GO-CAM causal activity model. Organism: Mus musculus.

Activities:
1. activity of Ccdc146 [PMID 38038747]
   occurs in: testis [PMID 38038747]

2. activity of Ccdc146 [PMID 38038747]
   is causally upstream of or within single fertilization [PMID 38038747]

3. activity of Ccdc146 [PMID 38038747]
   is causally upstream of or within spermatid development [PMID 38038747]

4. activity of Ccdc146 [PMID 38038747]
   is causally upstream of or within sperm flagellum assembly [PMID 38038747]

5. activity of Ccdc146 [PMID 38038747]
   is causally upstream of or within gene expression [PMID 38038747]

6. activity of Ccdc146 [PMID 38038747]
   is causally upstream of or within manchette assembly [PMID 38038747]

7. protein binding, enabled by Ccdc146 [PMID 38038747]

8. protein binding, enabled by Ccdc38 [PMID 38038747]

9. protein binding, enabled by Ccdc42 [PMID 38038747]

10. protein-containing complex binding, enabled by Ccdc146 [PMID 38038747]

Gene products: Ccdc146, Ccdc38, Ccdc42